Relations of Homo sapiens MIR6849 in Comparative Toxicogenomics Database, through Pathway Commons

MIR6849 is affected by decabromodiphenyl ether [PMID 34166751].